A KEGG ortholog group

[Reactions catalysed]
  Naringenin <=> 5,7,8-Trihydroxy-2-(4-hydroxyphenyl)-2,3-dihydro-4H-chromen-4-one (R13074)

[Pathways]
  Degradation of flavonoids (map00946)

The ortholog described above: naringenin degradation protein FdeD
KEGG ortholog K26179
Symbol: fdeD

[Cross-references]
  COG: COG2146

[References]
  Marin AM et al. Naringenin degradation by the endophytic diazotroph Herbaspirillum seropedicae SmR1. Microbiology (Reading) 159:167-175 (2013) doi:10.1099/mic.0.061135-0
  Maria Marin A et al. Genetic and functional characterization of a novel meta-pathway for degradation of naringenin in Herbaspirillum seropedicae SmR1. Environ Microbiol 18:4653-4661 (2016) doi:10.1111/1462-2920.13313
